Reaction class: C1y-C1y:*-*:C5x+N1b+N1x-C5x+N1b+N1x
KEGG reaction class RC01027 (atom-type changes at the reaction centre, the different atoms and the matched atoms)

Substrate-product pairs:
  (R)(-)-Allantoin / (S)-Allantoin

Reactions:
  (S)-Allantoin <=> (R)(-)-Allantoin (R03925)

Pathways:
  Purine metabolism (rn00230)
  Metabolic pathways (rn01100)
  Microbial metabolism in diverse environments (rn01120)

Orthologs:
  allantoin racemase [EC:5.1.99.3] (K16841)
